Spermine biosynthesis in Saccharomyces cerevisiae (strain ATCC 204508 / S288c) (Baker's yeast)

Class: Amine and polyamine biosynthesis

Sub-pathway: spermine from spermidine
Step 1 of 1: Spermine synthase SPE4, gene SPE4 (YLR146C), UniProt Q12455, EC 2.5.1.22
  S-adenosyl 3-(methylsulfanyl)propylamine + spermidine = spermine + S-methyl-5'-thioadenosine + H(+) [RHEA:19973] PMID:9573363
  Evidence for the pathway: curator inference (PMID:9573363)
